Protein: Adrb2 (adrenoceptor beta 2)
Species: Cricetulus griseus
Database: PhosphoSitePlus regulatory sites
Protein type: GPCR, family 1; Membrane protein, integral; Membrane protein, multi-pass; Receptor, GPCR
UniProt: P04274

Modified sites with a known effect (4):
- S261 phosphorylation: SGHGLRRsSKFCLKE | domain 7tm_1 | function: receptor desensitization, altered | note: S262 was primary site of cAPK desensitization, while either 261 or 262 for PKC desensitization, as well as ADRB2 expression level. | PMID 8083204
- S262 phosphorylation: GHGLRRSsKFCLKEH | domain 7tm_1 | function: receptor desensitization, altered | note: S262 was primary site of cAPK desensitization, while either 261 or 262 for PKC desensitization, as well as ADRB2 expression level. | PMID 8083204
- Y350 phosphorylation: RRSSSKAyGNGYSSN | function: molecular association, regulation; receptor desensitization, altered | protein binding: Src iso1 (induced) | PMID 11278940
- Y364 phosphorylation: NSNGKTDyMGEASGC | function: activity, induced | PMID 11782469
